EC 1.17.1.8: 4-hydroxy-tetrahydrodipicolinate reductase (BRENDA) (part 3 of 3)

Protein in Sinorhizobium meliloti: wild-type GR4 and natural mutant strain GR45B [Garcia-Rodriguez 2000]
Variants in Sinorhizobium meliloti: natural mutant strain GR45B with an additional plasmid encoded dapB gene evokes a different phenotype in alfalfa plants after nodulation, yellow plants in nitrogen-free medium [Garcia-Rodriguez 2000]
Cloning in Sinorhizobium meliloti: dapB gene, expression in and complementation of a deficient Escherichia coli strain, sequence analysis, 53% sequence identity with Escherichia coli gene [Garcia-Rodriguez 2000]

Protein in Thermotoga maritima MSB8 / DSM 3109 / ATCC 43589: dapB (Q9X1K8) [Pearce 2008]
Substrates and products in Thermotoga maritima MSB8 / DSM 3109 / ATCC 43589: 2,3-dihydrodipicolinate + NAD(P)H -> 2,3,4,5-tetrahydrodipicolinate + NAD(P)+ [Pearce 2008]; 2,3-dihydrodipicolinate + NADH + H+ <=> 2,3,4,5-tetrahydrodipicolinate + NAD+ + H2O [Pearce 2008]

Protein in Staphylococcus aureus MRSA: studied in [Dommaraju 2011, Dogovski 2012]
Substrates and products in Staphylococcus aureus MRSA: (2S,4S)-4-hydroxy-2,3,4,5-tetrahydrodipicolinate + NADH + H+ => (S)-2,3,4,5-tetrahydropyridine-2,6-dicarboxylate + NAD+ + H2O [Dommaraju 2011, Dogovski 2012]; (2S,4S)-4-hydroxy-2,3,4,5-tetrahydrodipicolinate + NADPH + H+ => (S)-2,3,4,5-tetrahydropyridine-2,6-dicarboxylate + NADP+ + H2O [Dommaraju 2011, Dogovski 2012]

Protein in Staphylococcus aureus COL: dapB (Q5HG24) [Girish 2011]
Substrates and products in Staphylococcus aureus COL: (2S,4S)-4-hydroxy-2,3,4,5-tetrahydrodipicolinate + NADH + H+ => (S)-2,3,4,5-tetrahydropyridine-2,6-dicarboxylate + NAD+ + H2O [Girish 2011]; (2S,4S)-4-hydroxy-2,3,4,5-tetrahydrodipicolinate + NADPH + H+ => (S)-2,3,4,5-tetrahydropyridine-2,6-dicarboxylate + NADP+ + H2O [Girish 2011]

Protein in Bacillus subtilis PCI 219: PCI 219 [Kimura 1975a, Kimura 1975b]
Natural substrates and products in Bacillus subtilis PCI 219: 2,3-dihydrodipicolinate + NAD(P)H -> 2,3,4,5-tetrahydrodipicolinate + NAD(P)+ [Kimura 1975a, Kimura 1975b]

Protein in Bartonella henselae Houston 1: dapB (Q6G2G3) [Cala 2016]
Natural substrates and products in Bartonella henselae Houston 1: (2S,4S)-4-hydroxy-2,3,4,5-tetrahydrodipicolinate + NAD(P)H + H+ -> (S)-2,3,4,5-tetrahydropyridine-2,6-dicarboxylate + NAD(P)+ + H2O (the enzyme catalyzes the second committed step in the diaminopimelate/lysine anabolic pathways) [Cala 2016]

Substrates and products in Lactiplantibacillus plantarum NCIMB 8826: 2,3-dihydrodipicolinate + NAD(P)H -> 2,3,4,5-tetrahydrodipicolinate + NAD(P)+ [Cahyanto 2006a]

Protein in Lactiplantibacillus plantarum IAM 12477: Q76D21 (recombinant enzyme) [Cahyanto 2006b]

Protein in Staphylococcus aureus MRSA252: methicillin-resistant strain, MRSA-DHDPR, gene dapB [Dommaraju 2009]

Protein in Brucella abortus 2308: dapB (Q2YJN7) [Li 2018]

References:
[Kimura 1975a] Kimura, K. A new flavin enzyme catalyzing the reduction of dihydrodipicolinate in sporulating Bacillus subtilis I. Purification and properties (1975), J. Biochem., 77, 405-413.
[Kimura 1975b] Kimura, K.; Goto, T. A new flavin enzyme catalyzing the reduction of dihydrodipicolinate in sporulating Bacillus subtilis. II. Kinetics and regulatory function (1975), J. Biochem., 77, 415-420.
[Garcia-Rodriguez 2000] Garcia-Rodriguez, F.M.; Zekri, S.; Toro, N. Characterization of the Sinorhizobium meliloti genes encoding a functional dihydrodipicolinate synthase (dapA) and dihydrodipicolinate reductase (dapB) (2000), Arch. Microbiol., 173, 438-444.
[Cahyanto 2006a] Cahyanto, M.N.; Kawasaki, H.; Nagashio, M.; Fujiyama, K.; Seki, T. Regulation of aspartokinase, aspartate semialdehyde dehydrogenase, dihydrodipicolinate synthase and dihydrodipicolinate reductase in Lactobacillus plantarum (2006), Microbiology, 152, 105-112.
[Cahyanto 2006b] Cahyanto, M.N.; Kawasaki, H.; Fujiyama, K.; Seki, T. Cloning of Lactobacillus plantarum IAM 12477 lysine biosynthetic genes encoding functional aspartate semialdehyde dehydrogenase, dihydrodipicolinate synthase, and dihydrodipicolinate reductase (2006), World J. Microbiol. Biotechnol., 22, 409-416.
[Pearce 2008] Pearce, F.G.; Sprissler, C.; Gerrard, J.A. Characterization of dihydrodipicolinate reductase from Thermotoga maritima reveals evolution of substrate binding kinetics (2008), J. Biochem., 143, 617-623.
[Dommaraju 2009] Dommaraju, S.; Gorman, M.; Dogovski, C.; Pearce, F.; Gerrard, J.; Dobson, R.; Parker, M.; Perugini, M. Cloning, expression and crystallization of dihydrodipicolinate reductase from methicillin-resistant Staphylococcus aureus (2009), Acta Crystallogr. Sect. F, 66, 57-60.
[Dommaraju 2011] Dommaraju, S.R.; Dogovski, C.; Czabotar, P.E.; Hor, L.; Smith, B.J.; Perugini, M.A. Catalytic mechanism and cofactor preference of dihydrodipicolinate reductase from methicillin-resistant Staphylococcus aureus (2011), Arch. Biochem. Biophys., 512, 167-174.
[Girish 2011] Girish, T.S.; Navratna, V.; Gopal, B. Structure and nucleotide specificity of Staphylococcus aureus dihydrodipicolinate reductase (DapB) (2011), FEBS Lett., 585, 2561-2567.
[Dogovski 2012] Dogovski, C.; Dommaraju, S.R.; Small, L.C.; Perugini, M.A. Comparative structure and function analyses of native and his-tagged forms of dihydrodipicolinate reductase from methicillin-resistant Staphylococcus aureus (2012), Protein Expr. Purif., 85, 66-76.
[Cala 2016] Cala, A.R.; Nadeau, M.T.; Abendroth, J.; Staker, B.L.; Reers, A.R.; Weatherhead, A.W.; Dobson, R.C.; Myler, P.J.; Hudson, A.O. The crystal structure of dihydrodipicolinate reductase from the human-pathogenic bacterium Bartonella henselae strain Houston-1 at 2.3 A resolution (2016), Acta Crystallogr. Sect. F, 72, 885-891 .
[Li 2018] Li, Z.; Zhang, H.; Zhang, J.; Xi, L.; Yang, G.; Wang, S.; Zhou, Q.; Zhang, X.; Zhang, J. Brucella abortus phosphoglyceromutase and dihydrodipicolinate reductase induce Th1 and Th2-related immune responses (2018), World J. Microbiol. Biotechnol., 34, 22 .